PPARGC1B
Organism: Homo sapiens
Identifier: Q86YN6
Protein name: Peroxisome proliferator-activated receptor gamma coactivator 1-beta

Regulation collected from pathway and interaction resources:
AKT1 (RAC-alpha serine/threonine-protein kinase) acts on PPARGC1B [HPRD, iPTMnet; PMID 17554339]
PPARGC1A (Peroxisome proliferator-activated receptor gamma coactivator 1-alpha) acts on PPARGC1B [ACSN, KEGG; PMID 18046414]
Signalling regulators without a cited paper, each activates PPARGC1B: MAPK14, PRKAG2, SIRT1 [KEGG]
NRF1 (Nuclear respiratory factor 1) induces transcription of PPARGC1B [ExTRI, KEGG; PMID 17360356, 20561910, 21054343, 22586274]
CREB1 (Cyclic AMP-responsive element-binding protein 1) induces transcription of PPARGC1B [ExTRI, GEREDB, NTNU.Curated; PMID 19252502, 23300015]
FOXO1 (Forkhead box protein O1) induces transcription of PPARGC1B [GEREDB, NTNU.Curated; PMID 16997836, 18162510]
AR (Androgen receptor) regulates transcription of PPARGC1B [HTRIdb; PMID 20610535]
NFE2L1 (Endoplasmic reticulum membrane sensor NFE2L1) induces transcription of PPARGC1B [ExTRI, NTNU.Curated; PMID 22586274]
Phosphorylation at Ser570 by AKT1 [HPRD, KEA; PMID 17554339]
Binding partners, no direction known: ATF2 [KEGG]; ATF4 [KEGG]; CRTC2 [KEGG]; ESR1 [BioGRID, HINT, HPRD, Lit-BM-17; PMID 11854298, 17631495]; ESRRG [HINT, HPRD, IntAct; PMID 33961781, 12470660, 20211142]; HNF4A [HPRD, SPIKE; PMID 11733490]; SLC2A4 [KEGG]; STAT3 [KEGG]; TFAM [KEGG]; UCP1 [KEGG]

Intercellular roles and location: intracellular